# Beta-hexosaminidase B complex
Organism: Mus musculus
Complex Portal accession: CPX-690
Also called: HEX B complex
Assembly: Homodimer

Hydrolyses the terminal non-reducing N-acetyl-D-hexosamine residues, such as N-acetylglucosamine and N-acetylgalactosamine, which are beta-linked to oligosaccharides, glycolipids, glycoproteins, and glycosaminoglycans (GAGs). Facilitates the degradation of GAGs in lysosomes of the central and peripheral nervous system. Member of the Family 20 glycoside hydrolases (glycosidase). Active predominantly on water-soluble neutral substrates.

Gene Ontology: beta-N-acetylhexosaminidase complex (GO:1905379); lysosomal lumen (GO:0043202); glycosaminoglycan metabolic process (GO:0030203); beta-N-acetylhexosaminidase activity (GO:0004563)

Components:
- Hexb (Beta-hexosaminidase subunit beta, UniProt P20060), 2 copies

EC: 3.2.1.52
Evidence: biological system reconstruction evidence based on homology evidence used in manual assertion (ECO:0005610)
References: PMID 6458607